Indican (cpd05389) in ModelSEED biochemistry

formula C14H17NO6, charge 0, mass 295.0; SMILES OC[C@H]1O[C@@H](Oc2c[nH]c3ccccc23)[C@H](O)[C@@H](O)[C@@H]1O; InChIKey XVARCVCWNFACQC-RKQHYHRCSA-N

Synonyms: 1H-indol-3-yl beta-D-glucopyranoside; 2-(hydroxymethyl)-6-(1H-indol-3-yloxy)tetrahydropyran-3,4,5- triol; Indican, plant

KEGG C08481; MetaCyc INDICAN; ChEBI 16700

Formed in:
- UDP-glucose + Indoxyl => UDP + H+ + Indican (rxn04131, EC 2.4.1.220)
- Indoxyl + UDP-GLUCOSE => UDP + H+ + Indican (rxn17569, EC 2.4.1.220)